Relations of Homo sapiens ABCA9 in Comparative Toxicogenomics Database, through Pathway Commons
Gene-to-gene relations here were derived automatically, often by joining two papers through a shared chemical. They need not mean that one gene acts on the other.

ABCA9 is affected by Arsenic Trioxide [PMID 20458559]; CGP 52608 [PMID 28238834]; Docetaxel [PMID 19944135]; Manganese [PMID 17175027]; N(alpha)-methyl-L-tryptophan [PMID 31054353]; benzo[a]pyrene [PMID 27901495]; bisphenol A [PMID 31601247]; cadmium atom [PMID 24376830]; doxorubicin [PMID 29803840]; manganese(II) chloride [PMID 17175027]; nickel atom [PMID 24768652, 25583101]; paracetamol [PMID 21420995].
ABCA9 is in a complex with RORA.